Methanol bioconversion for improved lysine synthesis in synthetic methylotrophic E
Methanol fermentation increases the production of NAD(P)H-dependent chemicals in synthetic methylotrophic Escherichia coli. Xin Wang, et al. Biotechnol Biofuels. 2019;12:17. PMC6340170, F1

Methanol bioconversion for improved lysine synthesis in synthetic methylotrophic E. coli. Enzymes required for the assimilation of methanol into central metabolism are shown in blue: MDH methanol dehydrogenase, HPS 3-hexulose-6-phosphate synthase, and PHI 6-phospho-3-hexuloisomerase. The genes overexpressed in the lysine biosynthetic pathway are shown in green. The cofactor generation pathway was reconstructed by expressing POS5 from S. cerevisiae to convert extra NADH and generate NADPH, which is shown in red
